RHEA:38359: ubiquinone-10 + hydrogen sulfide + sulfite + 2 H(+) = ubiquinol-10 + thiosulfate

Left side:
- ubiquinone-10 [coenzyme Q10]: CHEBI:46245; formula C59H90O4, charge 0; SMILES COC1=C(OC)C(=O)C(C/C=C(\C)CC/C=C(\C)CC/C=C(\C)CC/C=C(\C)CC/C=C(\C)CC/C=C(\C)CC/C=C(\C)CC/C=C(\C)CC/C=C(\C)CCC=C(C)C)=C(C)C1=O
- hydrogen sulfide [hydrosulfide]: CHEBI:29919; formula HS, charge -1; SMILES [SH-]
- sulfite: CHEBI:17359; formula O3S, charge -2; SMILES O=S([O-])[O-]
- 2 x H(+) [hydron]: CHEBI:15378; formula H, charge 1; SMILES [H+]
Right side:
- ubiquinol-10: CHEBI:64183; formula C59H92O4, charge 0; SMILES COc1c(O)c(C)c(C/C=C(\C)CC/C=C(\C)CC/C=C(\C)CC/C=C(\C)CC/C=C(\C)CC/C=C(\C)CC/C=C(\C)CC/C=C(\C)CC/C=C(\C)CCC=C(C)C)c(O)c1OC
- thiosulfate [trioxidosulfanidosulfate(1−)]: CHEBI:33542; formula HO3S2, charge -1; SMILES O=S(=O)([O-])S
Reaction SMILES (left to right): COC1=C(OC)C(=O)C(C/C=C(\C)CC/C=C(\C)CC/C=C(\C)CC/C=C(\C)CC/C=C(\C)CC/C=C(\C)CC/C=C(\C)CC/C=C(\C)CC/C=C(\C)CCC=C(C)C)=C(C)C1=O.[H][S-].O=S([O-])[O-].[H+].[H+]>>COC1=C(O)C(C)=C(C/C=C(\C)CC/C=C(\C)CC/C=C(\C)CC/C=C(\C)CC/C=C(\C)CC/C=C(\C)CC/C=C(\C)CC/C=C(\C)CC/C=C(\C)CCC=C(C)C)C(O)=C1OC.[H]SS(=O)(=O)[O-]
Status: approved, chemically balanced.
Specific form of: a quinone + hydrogen sulfide + sulfite + 2 H(+) = thiosulfate + a quinol (RHEA:50736)

Enzymes curated in Swiss-Prot (3 proteins, 3 organisms):
- Homo sapiens (Human): SQOR, Sulfide:quinone oxidoreductase, mitochondrial (Q9Y6N5; physiological direction left-to-right; experimental; PMID:22852582)
- Dictyostelium discoideum (Social amoeba): sqor, Sulfide:quinone oxidoreductase, mitochondrial (Q54DK1; by similarity)
- Mus musculus (Mouse): Sqor, Sulfide:quinone oxidoreductase, mitochondrial (Q9R112; physiological direction left-to-right; by similarity)

Literature: PMID:22852582
